NRGN
Type: protein
Organism: Homo sapiens
Identifier: Q92686
Protein name: Neurogranin

Curated causal relations that act on it:
1. PRKCA (Protein kinase C alpha type) up-regulates the activity of NRGN by phosphorylation at Ser36 (AAAKIQAsFRGHMAR).
  Evidence (PMID 8080473; in vitro): Phosphorylation of RC3 by PKC alpha, beta, or gamma was stimulated by Ca2+, phospholipid, and diacylglycerol. A single site, Ser36, which is adjacent to the predicted calmodulin (CaM)-binding domain, was phosphorylated by these enzymes. Phosphorylation of RC3 by PKC or PKM, a protease-degraded PKC, was inhibited by CaM. The effect of CaM apparently targets at RC3, as phosphorylation of protamine sulfate by PKM was not inhibited by CaM.
2. PRKCB (Protein kinase C beta type) up-regulates the activity of NRGN by phosphorylation at Ser36 (AAAKIQAsFRGHMAR).
  Evidence (PMID 8080473; in vitro): Phosphorylation of RC3 by PKC alpha, beta, or gamma was stimulated by Ca2+, phospholipid, and diacylglycerol. A single site, Ser36, which is adjacent to the predicted calmodulin (CaM)-binding domain, was phosphorylated by these enzymes. Phosphorylation of RC3 by PKC or PKM, a protease-degraded PKC, was inhibited by CaM. The effect of CaM apparently targets at RC3, as phosphorylation of protamine sulfate by PKM was not inhibited by CaM.
3. PRKCG (Protein kinase C gamma type) up-regulates the activity of NRGN by phosphorylation at Ser36 (AAAKIQAsFRGHMAR).
  Evidence (PMID 8080473; in vitro): Phosphorylation of RC3 by PKC alpha, beta, or gamma was stimulated by Ca2+, phospholipid, and diacylglycerol. A single site, Ser36, which is adjacent to the predicted calmodulin (CaM)-binding domain, was phosphorylated by these enzymes. Phosphorylation of RC3 by PKC or PKM, a protease-degraded PKC, was inhibited by CaM. The effect of CaM apparently targets at RC3, as phosphorylation of protamine sulfate by PKM was not inhibited by CaM.